Curated chemical-gene interactions, Comparative Toxicogenomics Database (part 3 of 20)
Organism: Mus musculus

- PPARA protein promotes the reaction [the compound results in decreased expression of ABCA2 mRNA] (PMID 19850644)
- [Tetrachlorodibenzodioxin co-treated with 2,4,5,2',4',5'-hexachlorobiphenyl co-treated with the compound co-treated with bisphenol A] results in decreased expression of ABCA2 mRNA (PMID 28433925)
- [Tetrachlorodibenzodioxin co-treated with 2,4,5,2',4',5'-hexachlorobiphenyl co-treated with the compound co-treated with bisphenol A] results in decreased expression of ABCA3 mRNA (PMID 28433925)
- [Tetrachlorodibenzodioxin co-treated with 2,4,5,2',4',5'-hexachlorobiphenyl co-treated with the compound co-treated with bisphenol A] results in increased expression of ABCA6 mRNA (PMID 28433925)
- [Tetrachlorodibenzodioxin co-treated with 2,4,5,2',4',5'-hexachlorobiphenyl co-treated with the compound co-treated with bisphenol A] results in decreased expression of ABCA8B mRNA (PMID 28433925)
- [Tetrachlorodibenzodioxin co-treated with 2,4,5,2',4',5'-hexachlorobiphenyl co-treated with the compound co-treated with bisphenol A] results in decreased expression of ABCB11 mRNA (PMID 28433925)
- [Tetrachlorodibenzodioxin co-treated with 2,4,5,2',4',5'-hexachlorobiphenyl co-treated with the compound co-treated with bisphenol A] results in increased expression of ABCB1A mRNA (PMID 28433925)
- PPARA protein promotes the reaction [the compound results in increased expression of ABCB1B mRNA] (PMID 19850644)
- [Tetrachlorodibenzodioxin co-treated with 2,4,5,2',4',5'-hexachlorobiphenyl co-treated with the compound co-treated with bisphenol A] results in increased expression of ABCB1B mRNA (PMID 28433925)
- [the compound binds to PPARA protein] which results in increased expression of ABCC3 mRNA (PMID 15833929)
- [Tetrachlorodibenzodioxin co-treated with 2,4,5,2',4',5'-hexachlorobiphenyl co-treated with the compound co-treated with bisphenol A] results in increased expression of ABCC3 mRNA (PMID 28433925)
- [Tetrachlorodibenzodioxin co-treated with 2,4,5,2',4',5'-hexachlorobiphenyl co-treated with the compound co-treated with bisphenol A] results in increased expression of ABCC4 mRNA (PMID 28433925)
- [Tetrachlorodibenzodioxin co-treated with 2,4,5,2',4',5'-hexachlorobiphenyl co-treated with the compound co-treated with bisphenol A] results in decreased expression of ABCC6 mRNA (PMID 28433925)
- [diethyl phthalate co-treated with the compound co-treated with diisononyl phthalate co-treated with Dibutyl Phthalate co-treated with diisobutyl phthalate co-treated with butylbenzyl phthalate] affects the expression of ABCG1 mRNA (PMID 39150890)
- PPARA protein promotes the reaction [the compound results in increased expression of ABCG2 mRNA] (PMID 19850644)
- [APOE gene mutant form results in increased susceptibility to the compound] which results in decreased expression of ABCG5 protein (PMID 25270622)
- [bisphenol A co-treated with the compound co-treated with Dibutyl Phthalate co-treated with butylbenzyl phthalate co-treated with diethyl phthalate co-treated with di-n-octyl phthalate co-treated with diisodecyl phthalate co-treated with diisononyl phthalate] results in increased expression of ABCG5 mRNA (PMID 35739755)
- [APOE gene mutant form results in increased susceptibility to the compound] which results in decreased expression of ABCG8 protein (PMID 25270622)
- [Tetrachlorodibenzodioxin co-treated with bisphenol A co-treated with 2,4,5,2',4',5'-hexachlorobiphenyl co-treated with the compound] promotes the reaction [Dietary Fats results in increased expression of ABCG8 mRNA] (PMID 23756648)
- PPARA protein inhibits the reaction [the compound results in decreased expression of ABHD17A mRNA] (PMID 19850644)
- PPARA protein promotes the reaction [the compound results in increased expression of ABHD2 mRNA] (PMID 19850644)
- PPARA protein promotes the reaction [the compound results in increased expression of ABHD4 mRNA] (PMID 19850644)
- PPARA protein inhibits the reaction [the compound results in increased expression of ABRAXAS2 mRNA] (PMID 19850644)
- ATG7 protein inhibits the reaction [the compound results in increased expression of ACAA1A protein] (PMID 16332691)
- PPARA protein promotes the reaction [the compound results in increased expression of ACAA1A mRNA] (PMID 19850644)
- [Tetrachlorodibenzodioxin co-treated with 2,4,5,2',4',5'-hexachlorobiphenyl co-treated with the compound co-treated with bisphenol A] results in increased expression of ACAA1A mRNA (PMID 28433925)
- PPARA protein promotes the reaction [the compound results in increased expression of ACAA1B mRNA] (PMID 19850644)
- [Tetrachlorodibenzodioxin co-treated with 2,4,5,2',4',5'-hexachlorobiphenyl co-treated with the compound co-treated with bisphenol A] results in increased expression of ACAA1B mRNA (PMID 28433925)
- [diethyl phthalate co-treated with the compound co-treated with diisononyl phthalate co-treated with Dibutyl Phthalate co-treated with diisobutyl phthalate co-treated with butylbenzyl phthalate] affects the expression of ACAA2 mRNA (PMID 39150890)
- [bisphenol A co-treated with the compound co-treated with Dibutyl Phthalate co-treated with butylbenzyl phthalate co-treated with diethyl phthalate co-treated with di-n-octyl phthalate co-treated with diisodecyl phthalate co-treated with diisononyl phthalate] results in increased expression of ACACA mRNA (PMID 35739755)
- [Dietary Fats co-treated with the compound] results in increased expression of ACACA mRNA (PMID 38199361)
- [Dietary Sucrose co-treated with Dietary Fats co-treated with bisphenol A co-treated with the compound co-treated with Tetrachlorodibenzodioxin co-treated with 2,4,5,2',4',5'-hexachlorobiphenyl] results in decreased expression of ACACA mRNA (PMID 30722647)
- PPARA protein promotes the reaction [the compound results in increased expression of ACACB mRNA] (PMID 19850644)
- [Tetrachlorodibenzodioxin co-treated with 2,4,5,2',4',5'-hexachlorobiphenyl co-treated with the compound co-treated with bisphenol A] results in increased expression of ACAD11 mRNA (PMID 28433925)
- PPARA protein promotes the reaction [the compound results in increased expression of ACADL mRNA] (PMID 19850644)
- [bisphenol A co-treated with Tetrachlorodibenzodioxin co-treated with 2,4,5,2',4',5'-hexachlorobiphenyl co-treated with the compound] affects the reaction [[Dietary Fats co-treated with Sucrose] affects the expression of ACADM mRNA] (PMID 25909471)
- [Ethanol co-treated with the compound] results in increased expression of ACADM mRNA (PMID 32325186)
- PPARA gene mutant form inhibits the reaction [the compound results in increased expression of ACADM mRNA] (PMID 20123618)
- PPARA protein promotes the reaction [the compound results in increased expression of ACADM mRNA] (PMID 19850644)
- [Tetrachlorodibenzodioxin co-treated with 2,4,5,2',4',5'-hexachlorobiphenyl co-treated with the compound co-treated with bisphenol A] results in increased expression of ACADM mRNA (PMID 28433925)
- PPARA protein promotes the reaction [the compound results in increased expression of ACADVL mRNA] (PMID 19850644)
- [Tetrachlorodibenzodioxin co-treated with 2,4,5,2',4',5'-hexachlorobiphenyl co-treated with the compound co-treated with bisphenol A] results in decreased expression of ACAT2 mRNA (PMID 28433925)
- [bisphenol A co-treated with the compound co-treated with Dibutyl Phthalate co-treated with butylbenzyl phthalate co-treated with diethyl phthalate co-treated with di-n-octyl phthalate co-treated with diisodecyl phthalate co-treated with diisononyl phthalate] results in increased expression of ACLY mRNA (PMID 35739755)
- [diisononyl phthalate co-treated with the compound] results in decreased methylation of ACLY gene (PMID 33391822)
- [diisononyl phthalate co-treated with the compound] results in increased expression of ACLY mRNA (PMID 33391822)
- PPARA protein promotes the reaction [the compound results in increased expression of ACLY mRNA] (PMID 19850644)
- [Tetrachlorodibenzodioxin co-treated with 2,4,5,2',4',5'-hexachlorobiphenyl co-treated with the compound co-treated with bisphenol A] results in decreased expression of ACLY mRNA (PMID 28433925)
- PPARA protein promotes the reaction [the compound results in decreased expression of ACMSD mRNA] (PMID 19850644)
- PPARA protein promotes the reaction [the compound results in increased expression of ACOT1 mRNA] (PMID 19850644)
- [Tetrachlorodibenzodioxin co-treated with 2,4,5,2',4',5'-hexachlorobiphenyl co-treated with the compound co-treated with bisphenol A] results in increased expression of ACOT1 mRNA (PMID 28433925)
- PPARA protein promotes the reaction [the compound results in increased expression of ACOT13 mRNA] (PMID 19850644)
- [Dibutyl Phthalate co-treated with the compound co-treated with butylbenzyl phthalate] results in decreased expression of ACOT2 protein (PMID 38995844)
- PPARA protein promotes the reaction [the compound results in increased expression of ACOT2 mRNA] (PMID 19850644)
- [Tetrachlorodibenzodioxin co-treated with 2,4,5,2',4',5'-hexachlorobiphenyl co-treated with the compound co-treated with bisphenol A] results in increased expression of ACOT2 mRNA (PMID 28433925)
- PPARA protein promotes the reaction [the compound results in increased expression of ACOT3 mRNA] (PMID 19850644)
- [Tetrachlorodibenzodioxin co-treated with 2,4,5,2',4',5'-hexachlorobiphenyl co-treated with the compound co-treated with bisphenol A] results in increased expression of ACOT3 mRNA (PMID 28433925)
- [Tetrachlorodibenzodioxin co-treated with 2,4,5,2',4',5'-hexachlorobiphenyl co-treated with the compound co-treated with bisphenol A] results in increased expression of ACOT4 mRNA (PMID 28433925)
- [Tetrachlorodibenzodioxin co-treated with 2,4,5,2',4',5'-hexachlorobiphenyl co-treated with the compound co-treated with bisphenol A] results in increased expression of ACOT5 mRNA (PMID 28433925)
- PPARA protein promotes the reaction [the compound results in increased expression of ACOT8 mRNA] (PMID 19850644)
- [Tetrachlorodibenzodioxin co-treated with 2,4,5,2',4',5'-hexachlorobiphenyl co-treated with the compound co-treated with bisphenol A] results in increased expression of ACOT8 mRNA (PMID 28433925)
- [Tetrachlorodibenzodioxin co-treated with 2,4,5,2',4',5'-hexachlorobiphenyl co-treated with the compound co-treated with bisphenol A] results in decreased expression of ACOT9 mRNA (PMID 28433925)
- [bisphenol A co-treated with the compound co-treated with Dibutyl Phthalate co-treated with butylbenzyl phthalate co-treated with diethyl phthalate co-treated with di-n-octyl phthalate co-treated with diisodecyl phthalate co-treated with diisononyl phthalate] results in decreased expression of ACOX1 mRNA (PMID 35739755)
- [bisphenol A co-treated with Tetrachlorodibenzodioxin co-treated with 2,4,5,2',4',5'-hexachlorobiphenyl co-treated with the compound] affects the reaction [[Dietary Fats co-treated with Sucrose] affects the expression of ACOX1 mRNA] (PMID 25909471)
- [Dietary Fats co-treated with the compound] results in increased expression of ACOX1 mRNA (PMID 38199361)
- PPARA gene mutant form inhibits the reaction [the compound results in increased expression of ACOX1 mRNA] (PMID 20123618)
- PPARA protein promotes the reaction [the compound results in increased expression of ACOX1 mRNA] (PMID 19850644)
- [Tetrachlorodibenzodioxin co-treated with 2,4,5,2',4',5'-hexachlorobiphenyl co-treated with the compound co-treated with bisphenol A] results in increased expression of ACOX1 mRNA (PMID 28433925)
- [diethyl phthalate co-treated with the compound co-treated with diisononyl phthalate co-treated with Dibutyl Phthalate co-treated with diisobutyl phthalate co-treated with butylbenzyl phthalate] affects the expression of ACSBG1 mRNA (PMID 39150890)
- [diethyl phthalate co-treated with the compound co-treated with diisononyl phthalate co-treated with Dibutyl Phthalate co-treated with diisobutyl phthalate co-treated with butylbenzyl phthalate] affects the expression of ACSF2 mRNA (PMID 39150890)
- PPARA protein promotes the reaction [the compound results in increased expression of ACSF2 mRNA] (PMID 19850644)
- [Ethanol co-treated with the compound] results in increased expression of ACSL1 mRNA (PMID 32325186)
- PPARA protein promotes the reaction [the compound results in increased expression of ACSL3 mRNA] (PMID 19850644)
- Apigenin inhibits the reaction [the compound results in increased expression of ACSL4 mRNA] (PMID 35500696)
- Apigenin inhibits the reaction [the compound results in increased expression of ACSL4 protein] (PMID 35500696)
- [Tetrachlorodibenzodioxin co-treated with 2,4,5,2',4',5'-hexachlorobiphenyl co-treated with the compound co-treated with bisphenol A] results in decreased expression of ACSL5 mRNA (PMID 28433925)
- [Tetrachlorodibenzodioxin co-treated with 2,4,5,2',4',5'-hexachlorobiphenyl co-treated with the compound co-treated with bisphenol A] results in decreased expression of ACSM1 mRNA (PMID 28433925)
- [Tetrachlorodibenzodioxin co-treated with 2,4,5,2',4',5'-hexachlorobiphenyl co-treated with the compound co-treated with bisphenol A] results in increased expression of ACSM3 mRNA (PMID 28433925)
- [diethyl phthalate co-treated with the compound co-treated with diisononyl phthalate co-treated with Dibutyl Phthalate co-treated with diisobutyl phthalate co-treated with butylbenzyl phthalate] affects the expression of ACSS1 mRNA (PMID 39150890)
- [Streptozocin co-treated with the compound] results in decreased expression of ACSS1 mRNA (PMID 31606821)
- PPARA protein promotes the reaction [the compound results in increased expression of ACSS2 mRNA] (PMID 19850644)
- [Tetrachlorodibenzodioxin co-treated with 2,4,5,2',4',5'-hexachlorobiphenyl co-treated with the compound co-treated with bisphenol A] results in decreased expression of ACSS2 mRNA (PMID 28433925)
- PPARA protein promotes the reaction [the compound results in increased expression of ACSS3 mRNA] (PMID 19850644)
- [bisphenol A co-treated with the compound co-treated with Dibutyl Phthalate co-treated with butylbenzyl phthalate co-treated with diethyl phthalate co-treated with di-n-octyl phthalate co-treated with diisodecyl phthalate co-treated with diisononyl phthalate] results in increased expression of ACTA2 mRNA (PMID 35739755)
- [bisphenol A co-treated with the compound co-treated with Dibutyl Phthalate co-treated with butylbenzyl phthalate co-treated with diethyl phthalate co-treated with di-n-octyl phthalate co-treated with diisodecyl phthalate co-treated with diisononyl phthalate] results in increased expression of ACTA2 protein (PMID 35739755)
- [the compound results in increased abundance of mono-(2-ethylhexyl)phthalate] which results in decreased expression of ACTA2 mRNA (PMID 38730545)
- [the compound results in increased abundance of mono-(2-ethylhexyl)phthalate] which results in decreased expression of ACTG1 mRNA (PMID 38730545)
- PPARA protein promotes the reaction [the compound results in increased expression of ACTG1 mRNA] (PMID 19850644)
- PPARA protein promotes the reaction [the compound results in increased expression of ADAM11 mRNA] (PMID 19850644)
- [diethyl phthalate co-treated with the compound co-treated with Dibutyl Phthalate co-treated with diisononyl phthalate co-treated with diisobutyl phthalate co-treated with butylbenzyl phthalate] affects the reaction [CGA protein results in increased expression of ADAMTS1 mRNA] (PMID 33316053)
- [diethyl phthalate co-treated with the compound co-treated with Dibutyl Phthalate co-treated with diisononyl phthalate co-treated with diisobutyl phthalate co-treated with butylbenzyl phthalate] inhibits the reaction [CGA protein results in increased expression of ADAMTS1 mRNA] (PMID 33316053)
- [diethyl phthalate co-treated with the compound co-treated with diisononyl phthalate co-treated with Dibutyl Phthalate co-treated with diisobutyl phthalate co-treated with butylbenzyl phthalate] affects the expression of ADAMTS2 mRNA (PMID 39150890)
- [the compound co-treated with Dibutyl Phthalate co-treated with butylbenzyl phthalate co-treated with 4-nonylphenol co-treated with 4-tert-octylphenol] results in increased expression of ADAR mRNA (PMID 28611354)
- the compound promotes the reaction [Dietary Fats results in increased expression of ADGRE1 mRNA] (PMID 34303773)
- [Streptozocin co-treated with Dietary Fats co-treated with the compound] results in decreased expression of ADGRG7 mRNA (PMID 33484791)
- [diethyl phthalate co-treated with the compound co-treated with diisononyl phthalate co-treated with Dibutyl Phthalate co-treated with diisobutyl phthalate co-treated with butylbenzyl phthalate] affects the expression of ADGRL1 mRNA (PMID 39150890)
- the compound promotes the reaction [[INS protein co-treated with Dexamethasone co-treated with 1-Methyl-3-isobutylxanthine] results in increased expression of ADIPOQ mRNA] (PMID 22197818)
- [diethyl phthalate co-treated with Dibutyl Phthalate co-treated with diisobutyl phthalate co-treated with the compound co-treated with butylbenzyl phthalate co-treated with diisononyl phthalate] results in increased expression of ADIPOQ mRNA (PMID 37021957)
- [diethyl phthalate co-treated with the compound co-treated with Dibutyl Phthalate co-treated with diisobutyl phthalate co-treated with diisononyl phthalate co-treated with butylbenzyl phthalate] results in decreased secretion of ADIPOQ protein (PMID 38954831)
- [Tetrachlorodibenzodioxin co-treated with 2,4,5,2',4',5'-hexachlorobiphenyl co-treated with the compound co-treated with bisphenol A] results in increased expression of ADIPOQ mRNA (PMID 32784060)
- [Tetrachlorodibenzodioxin co-treated with 2,4,5,2',4',5'-hexachlorobiphenyl co-treated with the compound co-treated with bisphenol A] results in increased expression of ADORA1 mRNA (PMID 28433925)
- the compound promotes the reaction [Dietary Fats results in decreased expression of ADRB3 mRNA] (PMID 34303773)
- [diethyl phthalate co-treated with Dibutyl Phthalate co-treated with diisobutyl phthalate co-treated with the compound co-treated with butylbenzyl phthalate co-treated with diisononyl phthalate] results in decreased expression of ADRB3 mRNA (PMID 37021957)
- PPARA protein inhibits the reaction [the compound results in decreased expression of AFF1 mRNA] (PMID 19850644)
- PPARA protein promotes the reaction [the compound results in increased expression of AFMID mRNA] (PMID 19850644)
- [Tetrachlorodibenzodioxin co-treated with 2,4,5,2',4',5'-hexachlorobiphenyl co-treated with the compound co-treated with bisphenol A] results in increased expression of AGPAT1 mRNA (PMID 28433925)
- [Tetrachlorodibenzodioxin co-treated with 2,4,5,2',4',5'-hexachlorobiphenyl co-treated with the compound co-treated with bisphenol A] results in increased expression of AGPAT9 mRNA (PMID 28433925)
- [bisphenol A co-treated with Tetrachlorodibenzodioxin co-treated with 2,4,5,2',4',5'-hexachlorobiphenyl co-treated with the compound] affects the reaction [[Dietary Fats co-treated with Sucrose] affects the expression of AHR mRNA] (PMID 25909471)
- [Dietary Sucrose co-treated with Dietary Fats co-treated with bisphenol A co-treated with the compound co-treated with Tetrachlorodibenzodioxin co-treated with 2,4,5,2',4',5'-hexachlorobiphenyl] results in decreased expression of AHR mRNA (PMID 30722647)
- the compound inhibits the reaction [Tetrachlorodibenzodioxin results in increased expression of AHR mRNA] (PMID 33027880)
- the compound results in increased expression of and results in increased localization of AHR protein (PMID 36403809)
- Lycopene inhibits the reaction [the compound results in increased expression of AHR mRNA] (PMID 34670089, 36403809)
- Lycopene inhibits the reaction [the compound results in increased expression of AHR protein] (PMID 34670089)
- Lycopene inhibits the reaction [the compound results in increased expression of and results in increased localization of AHR protein] (PMID 36403809)
- OVAL protein promotes the reaction [the compound results in increased expression of AHR mRNA] (PMID 32884073)
- OVAL protein promotes the reaction [the compound results in increased expression of AHR protein] (PMID 32884073)
- [Tetrachlorodibenzodioxin co-treated with 2,4,5,2',4',5'-hexachlorobiphenyl co-treated with the compound co-treated with bisphenol A co-treated with Dietary Sucrose co-treated with Dietary Fats] results in decreased expression of AHR mRNA (PMID 32784060)
- [Tetrachlorodibenzodioxin co-treated with bisphenol A co-treated with 2,4,5,2',4',5'-hexachlorobiphenyl co-treated with the compound co-treated with Dietary Fats] results in increased expression of AHR mRNA (PMID 23756648)
- [the compound co-treated with OVAL protein] results in increased expression of AIF1 mRNA (PMID 23148021)
- [Streptozocin co-treated with Dietary Fats co-treated with the compound] results in increased expression of AJM1 mRNA (PMID 33484791)
- [diethyl phthalate co-treated with the compound co-treated with diisononyl phthalate co-treated with Dibutyl Phthalate co-treated with diisobutyl phthalate co-treated with butylbenzyl phthalate] affects the expression of AKAP1 mRNA (PMID 39150890)
- PPARA protein promotes the reaction [the compound results in increased expression of AKR1C12 mRNA] (PMID 19850644)
- [Tetrachlorodibenzodioxin co-treated with 2,4,5,2',4',5'-hexachlorobiphenyl co-treated with the compound co-treated with bisphenol A] results in increased expression of AKR1C14 mRNA (PMID 28433925)
- PPARA protein promotes the reaction [the compound results in increased expression of AKR1C19 mRNA] (PMID 19850644)
- AKT activator SC79 affects the reaction [the compound affects the phosphorylation of AKT1 protein] (PMID 35259346)
- [bisphenol A co-treated with the compound co-treated with Dibutyl Phthalate co-treated with butylbenzyl phthalate co-treated with diethyl phthalate co-treated with di-n-octyl phthalate co-treated with diisodecyl phthalate co-treated with diisononyl phthalate] results in increased phosphorylation of AKT1 protein (PMID 35739755)
- CSNK2B protein inhibits the reaction [the compound results in decreased phosphorylation of AKT1 protein] (PMID 37302538)
- Dibutyl Phthalate promotes the reaction [the compound results in decreased expression of AKT1 mRNA] (PMID 33091774)
- Dibutyl Phthalate promotes the reaction [the compound results in decreased phosphorylation of AKT1 protein] (PMID 33091774)
- icariin affects the reaction [the compound affects the phosphorylation of AKT1 protein] (PMID 35259346)
- icariin inhibits the reaction [the compound results in decreased phosphorylation of AKT1 protein] (PMID 35259346)
- MIR93 inhibits the reaction [the compound results in decreased phosphorylation of AKT1 protein] (PMID 37302538)
- NRG1 protein inhibits the reaction [the compound results in decreased phosphorylation of AKT1 protein] (PMID 35716406)
- [Streptozocin co-treated with Dietary Fats co-treated with the compound] results in decreased phosphorylation of AKT1 protein (PMID 33484791)
- [bisphenol A co-treated with the compound co-treated with Dibutyl Phthalate co-treated with butylbenzyl phthalate co-treated with diethyl phthalate co-treated with di-n-octyl phthalate co-treated with diisodecyl phthalate co-treated with diisononyl phthalate] results in increased phosphorylation of AKT2 protein (PMID 35739755)
- [bisphenol A co-treated with the compound co-treated with Dibutyl Phthalate co-treated with butylbenzyl phthalate co-treated with diethyl phthalate co-treated with di-n-octyl phthalate co-treated with diisodecyl phthalate co-treated with diisononyl phthalate] results in increased phosphorylation of AKT3 protein (PMID 35739755)
- [diethyl phthalate co-treated with the compound co-treated with Dibutyl Phthalate co-treated with diisononyl phthalate co-treated with diisobutyl phthalate co-treated with butylbenzyl phthalate] results in increased expression of ALDH1A1 mRNA (PMID 30768133)
- [diethyl phthalate co-treated with the compound co-treated with diisononyl phthalate co-treated with Dibutyl Phthalate co-treated with diisobutyl phthalate co-treated with butylbenzyl phthalate] affects the expression of ALDH1A2 mRNA (PMID 39150890)
- [Streptozocin co-treated with Dietary Fats co-treated with the compound] results in decreased expression of ALDH1A3 mRNA (PMID 33484791)
- [Tetrachlorodibenzodioxin co-treated with 2,4,5,2',4',5'-hexachlorobiphenyl co-treated with the compound co-treated with bisphenol A] results in decreased expression of ALDH1B1 mRNA (PMID 28433925)
- [Streptozocin co-treated with the compound] results in decreased expression of ALDH1L2 mRNA (PMID 31606821)
- PPARA protein promotes the reaction [the compound results in increased expression of ALDH3A2 mRNA] (PMID 19850644)
- [Tetrachlorodibenzodioxin co-treated with 2,4,5,2',4',5'-hexachlorobiphenyl co-treated with the compound co-treated with bisphenol A] results in increased expression of ALDH3A2 mRNA (PMID 28433925)
- [Streptozocin co-treated with the compound] results in increased expression of ALDH3B3 mRNA (PMID 31606821)
- selenomethylselenocysteine inhibits the reaction [the compound results in increased expression of ALOX12 protein] (PMID 39360521)
- selenomethylselenocysteine inhibits the reaction [the compound results in increased expression of ALOX15 protein] (PMID 39360521)
- [bisphenol A co-treated with the compound co-treated with Dibutyl Phthalate co-treated with butylbenzyl phthalate co-treated with diethyl phthalate co-treated with di-n-octyl phthalate co-treated with diisodecyl phthalate co-treated with diisononyl phthalate] results in increased expression of ALPL protein (PMID 35739755)
- the compound affects the reaction [[Dexamethasone co-treated with Ascorbic Acid co-treated with beta-glycerophosphoric acid] affects the expression of ALPL mRNA] (PMID 28921615)
- [Streptozocin co-treated with Dietary Fats co-treated with the compound] results in increased expression of AMBN mRNA (PMID 33484791)
- the compound results in decreased methylation of and results in decreased expression of AMER1 mRNA (PMID 34120004)
- [bisphenol A co-treated with the compound] results in decreased expression of AMH mRNA (PMID 22828881)
- [bisphenol A co-treated with the compound] results in decreased expression of AMH protein (PMID 22828881)
- [diethyl phthalate co-treated with the compound co-treated with diisononyl phthalate co-treated with Dibutyl Phthalate co-treated with diisobutyl phthalate co-treated with butylbenzyl phthalate] affects the expression of AMPD3 mRNA (PMID 39150890)
- [Streptozocin co-treated with the compound] results in decreased expression of AMY2A1 mRNA (PMID 31606821)
- [Streptozocin co-treated with the compound] results in decreased expression of AMY2A2 mRNA (PMID 31606821)
- [Streptozocin co-treated with the compound] results in decreased expression of AMY2A3 mRNA (PMID 31606821)
- [Streptozocin co-treated with the compound] results in decreased expression of AMY2A4 mRNA (PMID 31606821)
- [Streptozocin co-treated with the compound] results in decreased expression of AMY2A5 mRNA (PMID 31606821)
- [Streptozocin co-treated with the compound] results in decreased expression of AMY2B mRNA (PMID 31606821)
- [Streptozocin co-treated with Dietary Fats co-treated with the compound] results in increased expression of AMY2-PS1 mRNA (PMID 33484791)
- [diethyl phthalate co-treated with the compound co-treated with Dibutyl Phthalate co-treated with diisobutyl phthalate co-treated with diisononyl phthalate co-treated with butylbenzyl phthalate] results in decreased secretion of ANGPT2 protein (PMID 38954831)
- [diethyl phthalate co-treated with the compound co-treated with Dibutyl Phthalate co-treated with diisobutyl phthalate co-treated with diisononyl phthalate co-treated with butylbenzyl phthalate] results in decreased secretion of ANGPTL3 protein (PMID 38954831)
- [Dietary Sucrose co-treated with Dietary Fats co-treated with bisphenol A co-treated with the compound co-treated with Tetrachlorodibenzodioxin co-treated with 2,4,5,2',4',5'-hexachlorobiphenyl] results in increased expression of ANGPTL4 mRNA (PMID 30722647)
- [the compound results in increased abundance of mono-(2-ethylhexyl)phthalate] which results in increased expression of ANGPTL4 mRNA (PMID 38730545)
- [diethyl phthalate co-treated with the compound co-treated with diisononyl phthalate co-treated with Dibutyl Phthalate co-treated with diisobutyl phthalate co-treated with butylbenzyl phthalate] results in increased expression of ANGPTL4 mRNA (PMID 39150890)
- [Tetrachlorodibenzodioxin co-treated with 2,4,5,2',4',5'-hexachlorobiphenyl co-treated with the compound co-treated with bisphenol A] results in increased expression of ANGPTL4 mRNA (PMID 28433925)
- [Streptozocin co-treated with Dietary Fats co-treated with the compound] results in decreased expression of ANKRD2 mRNA (PMID 33484791)
- [diethyl phthalate co-treated with the compound co-treated with diisononyl phthalate co-treated with Dibutyl Phthalate co-treated with diisobutyl phthalate co-treated with butylbenzyl phthalate] affects the expression of ANKRD50 mRNA (PMID 39150890)
- [diethyl phthalate co-treated with the compound co-treated with diisononyl phthalate co-treated with Dibutyl Phthalate co-treated with diisobutyl phthalate co-treated with butylbenzyl phthalate] affects the expression of ANPEP mRNA (PMID 39150890)
- [diethyl phthalate co-treated with the compound co-treated with diisononyl phthalate co-treated with Dibutyl Phthalate co-treated with diisobutyl phthalate co-treated with butylbenzyl phthalate] affects the expression of ANTXR1 mRNA (PMID 39150890)
- PPARA protein promotes the reaction [the compound results in increased expression of ANXA7 mRNA] (PMID 19850644)
- [Tetrachlorodibenzodioxin co-treated with 2,4,5,2',4',5'-hexachlorobiphenyl co-treated with the compound co-treated with bisphenol A] results in decreased expression of AOX3 mRNA (PMID 28433925)
- PPARA protein promotes the reaction [the compound results in increased expression of AP3S1 mRNA] (PMID 19850644)

Compound: Diethylhexyl Phthalate (MeSH D004051)
